A compound

## Properties
Formula: C20H19N3O2
Exact mass: 333.1477
Mol weight: 333.38

## Reactions
L-Tryptophan + L-Phenylalanine <=> this compound (R12413, EC 6.3.2.-)
this compound + S-Adenosyl-L-methionine <=> N-Methyl-cyclo(L-Trp-L-Phe) + S-Adenosyl-L-homocysteine (R12414, EC 2.1.1.-)

## Pathways
Biosynthesis of various other secondary metabolites (map00997)
Metabolic pathways (map01100)
Biosynthesis of secondary metabolites (map01110)

## Modules
Ditryptophenaline biosynthesis, tryptophan + phenylalanine => ditryptophenaline (M00891)

Name of this compound: Cyclo(L-Trp-L-Phe)
KEGG compound C22142

## Cross-references
PubChem: 405226333
